Reaction: O2 + 5-Hydroxy-D-tryptophan <-> 5-Hydroxy-N-formylkynurenine (SABIO-RK)

Oryctolagus cuniculus: indoleamine 2,3-dioxygenase (EC 1.13.11.52). Source: Indoleamine 2,3-dioxygenase. Purification and some properties (PMID 26687).
  O2 + 5-Hydroxy-D-tryptophan => 5-Hydroxy-N-formylkynurenine; tissue small intestine; pH 7.8, 24 °C; Vmax 0.009667 mol s^-1 mol^-1, Km(5-Hydroxy-D-tryptophan) 0.0006 M, concentration(unknown compound) 0.026 to 0.39 mg/ml